EC 2.3.1.60: gentamicin 3-N-acetyltransferase (BRENDA)
Synonyms: 3-N-aminoglycoside acetyltransferase, AAC, aac(3)-Ia, AAC(3)-IV, acetyltransferase, gentamicin 3-, aminoglycoside acetyltransferase, aminoglycoside acetyltransferase AAC(3)-1, gentamicin acetyltransferase I, More

Protein in Escherichia coli: containing R-factor JR88 [Williams 1976, Williams 1978]; studied in [Vliegenthart 1990]; isolated from diarrheic neonatal calves in Egypt, gene aac(3)-Id [Ahmed 2009]
Substrates and products in Escherichia coli: acetyl-CoA + gentamicin C1a -> CoA + N3'-acetylgentamicin C1a [Williams 1976]; acetyl-CoA + fortimicin A -> CoA + N2'-acetylfortimicin A [Williams 1978]; acetyl-CoA + gentamicin A -> CoA + N3'-acetylgentamicin A [Williams 1978]; acetyl-CoA + gentamicin B -> CoA + N3'-acetylgentamicin B [Williams 1978]; acetyl-CoA + gentamicin B1 -> CoA + N3'-acetylgentamicin B1 [Williams 1978]; acetyl-CoA + gentamicin C1 -> CoA + N3'-acetylgentamicin C1 [Williams 1978]; acetyl-CoA + gentamicin C1a -> CoA + N3'-acetylgentamicin C1a (best substrate) [Williams 1978]; acetyl-CoA + gentamicin C1a -> CoA + N3'-acetylgentamicin C1a (enzyme modifies the 3-N-position of the deoxystreptamine ring) [Williams 1978]; acetyl-CoA + gentamicin C2 -> CoA + N3'-acetylgentamicin C2 [Williams 1978]; acetyl-CoA + gentamicin XK62-2 -> CoA + N3'-acetylgentamicin XK62-2 [Williams 1978]; acetyl-CoA + kanamycin B -> CoA + N3'-acetylkanamycin B [Williams 1978]; acetyl-CoA + N-ethylsisomicin -> CoA + N3'-acetylethylsisomicin [Williams 1978]; acetyl-CoA + neamine -> CoA + N3'-acetylneamine [Williams 1978]; acetyl-CoA + nebramine -> CoA + N2'-acetylnebramine [Williams 1978]; acetyl-CoA + sisomicin -> CoA + N3'-acetylsisomicin (best substrate) [Williams 1978]; acetyl-CoA + tobramycin -> CoA + N3'-acetyltobramycin [Williams 1978]; substrate structure/activity relationship [Williams 1978]; acetoacetyl-CoA + gentamicin -> CoA + N3'-acetoacetyl-gentamicin [Ahmed 2009]; acetyl-CoA + gentamicin -> CoA + N3'-acetyl-gentamicin [Ahmed 2009]; acetyl-CoA + sisomicin -> CoA + N3'-acetyl-sisomicin [Ahmed 2009]
Activators (+) in Escherichia coli: N-methylmaleimide and DTT have no effect on activity [Williams 1976]
Inhibitors (-) in Escherichia coli: gentamicin [Williams 1976]; gentamicin C1a (substrate inhibition) [Williams 1976]; 2-deoxystreptamine (weak) [Williams 1978]; amikacin (i.e. BB-K 8) [Williams 1978]; garamine [Williams 1978]; Kanamine [Williams 1978]; kanamycin A [Williams 1978]; kanamycin C [Williams 1978]; lividomycin [Williams 1978]; Lividomycin B [Williams 1978]; inhibition kinetics [Williams 1978]; neomycin (best inhibitor) [Williams 1978]; paromomycin [Williams 1978]; Paromomycin I [Williams 1978]; ribostamycin [Williams 1978]
Ki in Escherichia coli: 0.16 mM for gentamicin [Williams 1976]; 0.0004 mM for neomycin [Williams 1978]; 0.002 mM for lividomycin [Williams 1978]; 0.0036 mM for garamine [Williams 1978]; 0.0083 mM for paromomycin [Williams 1978]; 0.024 mM for amikacin [Williams 1978]; 0.026 mM for kanamycin C [Williams 1978]; 0.07 mM for ribostamycin [Williams 1978]; 0.093 mM for kanamycin A [Williams 1978]; 0.208 mM for Kanamine [Williams 1978]; 2 mM for 2-deoxystreptamine [Williams 1978]
KM in Escherichia coli: 0.0003-0.0005 mM for gentamicin C1a [Williams 1976]; 0.0039-0.0048 mM for acetyl-CoA [Williams 1976]; kinetic pattern [Williams 1978]
kcat in Escherichia coli: 3.57 s-1 for N3'-acetylgentamicin C1a [Williams 1976]
Specific activity in Escherichia coli: 3.8 µmol/min/mg [Williams 1976]
Function in Escherichia coli: physiological function (aminoglycoside acetyltransferase gene aac(3)-Id confers resistance to gentamicin and sisomicin) [Ahmed 2009]
Localisation in Escherichia coli: cytoplasm [Williams 1976]
Subunits in Escherichia coli: tetramer (4 * 17000, SDS-PAGE) [Williams 1976]
Molecular weight in Escherichia coli: 17000 Da (4 * 17000, SDS-PAGE) [Williams 1976]; 63000 Da (equilibrium sedimentation centrifugation) [Williams 1976]
pH optimum in Escherichia coli: 7.7-8 [Williams 1976]
pH range in Escherichia coli: 5.5-8.5 [Williams 1976]
Temperature optimum in Escherichia coli: 25 °C (assay at) [Williams 1976, Williams 1978]
pH stability in Escherichia coli: 4 (irreversible inactivation) [Williams 1976]; 4.5 (no activity, restorable by neutralization) [Williams 1976]
Stability in Escherichia coli: lyophilization, stable to [Williams 1976]
Storage in Escherichia coli: 20°C, lyophilized, up to 1 month [Williams 1976]; frozen, redissolved ammonium sulfate precipitate, at least 1 month [Williams 1976]; refrigerated, lyophilized, up to 1 month [Williams 1976]
Cloning in Escherichia coli: gene aac(3)-Id, DNA and amino acid sequence determination and analysis, detection and identification of class 1 and class 2 integrons and their antimicrobial resistance gene cassettes, overview [Ahmed 2009]
Names used in Escherichia coli: AAC [Ahmed 2009]; AAC(3)-IV [Ahmed 2009]; aminoglycoside acetyltransferase [Ahmed 2009]; cf. EC 2.3.1.59 [Ahmed 2009]
Organism in Escherichia coli: strains JR88 and 72091801 [Vliegenthart 1990]

Protein in Pseudomonas aeruginosa: aac(3)-Ib (Q51407) [Xu 2017]; studied in [Evangelisti 2019]
Natural substrates and products in Pseudomonas aeruginosa: acetyl-CoA + astromicin -> CoA + N3-acetylastromicin [Evangelisti 2019]; acetyl-CoA + gentamicin -> CoA + N3-acetylgentamicin [Evangelisti 2019]; acetyl-CoA + sisomicin -> CoA + N3-acetylsisomicin [Evangelisti 2019]
Substrates and products in Pseudomonas aeruginosa: acetyl-CoA + gentamicin -> CoA + N3-acetylgentamicin [Xu 2017]; acetyl-CoA + kanamycin -> CoA + N3''-acetylkanamycin [Xu 2017]; acetyl-CoA + sisomicin -> CoA + N3-acetylsisomicin [Xu 2017]; acetyl-CoA + tobramycin -> CoA + N3-acetyltobramycin [Xu 2017]
Function in Pseudomonas aeruginosa: physiological function (the enzyme confers high-level heterologous resistance to the aminoglycosides gentamicin C, sisomicin, and tobramycin) [Xu 2017]; physiological function (the enzyme confers gentamicin resistance but retains geneticin susceptibility) [Evangelisti 2019]
Crystal structure in Pseudomonas aeruginosa: apoenzyme, sitting drop vapor diffusion method, using 40% (w/v) PEG 300 and phosphate-citrate (pH 5.2) [Xu 2017]
Cloning in Pseudomonas aeruginosa: expressed in Escherichia coli BL21(DE3)-Gold cells [Xu 2017]; expressed in Phytophthora palmivora strain LILI and Phytophthora infestans strain 88069 [Evangelisti 2019]
Purification in Pseudomonas aeruginosa: Ni-NTA column chromatography and Superdex S200 gel filtration [Xu 2017]
Names used in Pseudomonas aeruginosa: AAC [Xu 2017]; AAC(3)-Ib [Xu 2017]; aminoglycoside acetyltransferase [Xu 2017]; aminoglycoside N-acetyltransferase [Xu 2017]; AAC(3)-I [Evangelisti 2019]; aacC1 [Evangelisti 2019]; aminoglycoside 3-Nacetyltransferase I [Evangelisti 2019]

Protein in uncultured bacterium: A0A059WV44 [Xu 2017]
Substrates and products in uncultured bacterium: acetyl-CoA + gentamicin -> CoA + N3-acetylgentamicin [Xu 2017]; acetyl-CoA + kanamycin -> CoA + N3''-acetylkanamycin [Xu 2017]; acetyl-CoA + sisomicin -> CoA + N3-acetylsisomicin [Xu 2017]; acetyl-CoA + tobramycin -> CoA + N3-acetyltobramycin [Xu 2017]
Function in uncultured bacterium: physiological function (the enzyme confers high-level heterologous resistance to the aminoglycosides gentamicin C, sisomicin, and tobramycin) [Xu 2017]
Crystal structure in uncultured bacterium: in complex with CoA, sitting drop vapor diffusion method, using 25% (w/v) PEG 3350, 0.2 M magnesium formate [Xu 2017]
Cloning in uncultured bacterium: expressed in Escherichia coli BL21(DE3)-Gold cells [Xu 2017]
Purification in uncultured bacterium: Ni-NTA column chromatography and Superdex S200 gel filtration [Xu 2017]
Names used in uncultured bacterium: AAC [Xu 2017]; aminoglycoside acetyltransferase [Xu 2017]; aminoglycoside N-acetyltransferase [Xu 2017]; meta-AAC0005 [Xu 2017]; meta-AAC0007 [Xu 2017]; meta-AAC0012 [Xu 2017]

Protein in Acinetobacter baumannii: aacC1 (O05286) (gene aacC1; diverse clinical isolates, gene aacC1) [Atasoy 2015]
Natural substrates and products in Acinetobacter baumannii: determination of imipenem, meropenem, and gentamicin resistant clinical isolates [Atasoy 2015]
Inhibitors (-) in Acinetobacter baumannii: determination of imipenem, meropenem, and gentamicin resistant clinical isolates [Atasoy 2015]
Function in Acinetobacter baumannii: presence of genes encoding the following aminoglycoside-modifying enzymes: aph (3')-V1, aph (3')-Ia, aac (3)-Ia, aac (3) IIa, aac (6')-Ih, aac (6')-Ib and ant (2')-Ia responsible for resistance in 4 different groups of clinical isolates, overview [Atasoy 2015]
Source tissue in Acinetobacter baumannii: analysis of enzyme expression in several clinical isolates, overview [Atasoy 2015]
Cloning in Acinetobacter baumannii: gene aacC1, genotyping [Atasoy 2015]
Names used in Acinetobacter baumannii: 3-N-aminoglycoside acetyltransferase [Atasoy 2015]; aac(3)-Ia [Atasoy 2015]

Protein in Escherichia coli C600: containing R-factor JR88 [Williams 1976, Williams 1978]
Substrates and products in Escherichia coli C600: acetyl-CoA + gentamicin C1a -> CoA + N3'-acetylgentamicin C1a [Williams 1976]; acetyl-CoA + gentamicin C1a -> CoA + N3'-acetylgentamicin C1a (best substrate) [Williams 1978]; acetyl-CoA + gentamicin C1a -> CoA + N3'-acetylgentamicin C1a (enzyme modifies the 3-N-position of the deoxystreptamine ring) [Williams 1978]; acetyl-CoA + sisomicin -> CoA + N3'-acetylsisomicin (best substrate) [Williams 1978]; acetyl-CoA + tobramycin -> CoA + N3'-acetyltobramycin [Williams 1978]; substrate structure/activity relationship [Williams 1978]

References:
[Williams 1976] Williams, J.W.; Northrop, D.B. Purification and properties of gentamicin acetyltransferase I (1976), Biochemistry, 15, 125-131.
[Williams 1978] Williams, J.W.; Northrop, D.B. Substrate specificity and structure-activity relationships of gentamicin acetyltransferase I. The dependence of antibiotic resistance upon substrate Vmax/Km values (1978), J. Biol. Chem., 253, 5908-5914.
[Vliegenthart 1990] Vliegenthart, John S.; Ketelaar-Van Gaalen, Petra A.G.; Van de Klundert, Jos A.M. Identification of three genes coding for aminoglycoside-modifying enzymes by means of the polymerase chain reaction (1990), J. Antimicrob. Chemother., 25, 759-765.
[Ahmed 2009] Ahmed, A.M.; Younis, E.E.; Osman, S.A.; Ishida, Y.; El-Khodery, S.A.; Shimamoto, T. Genetic analysis of antimicrobial resistance in Escherichia coli isolated from diarrheic neonatal calves (2009), Vet. Microbiol., 136, 397-402.
[Atasoy 2015] Atasoy, A.R.; Ciftci, I.H.; Petek, M. Modifying enzymes related aminoglycoside: analyses of resistant Acinetobacter isolates (2015), Int. J. Clin. Exp. Med., 8, 2874-2880.
[Xu 2017] Xu, Z.; Stogios, P.J.; Quaile, A.T.; Forsberg, K.J.; Patel, S.; Skarina, T.; Houliston, S.; Arrowsmith, C.; Dantas, G.; Savchenko, A. Structural and functional survey of environmental aminoglycoside acetyltransferases reveals functionality of resistance enzymes (2017), ACS Infect. Dis., 3, 653-665 .
[Evangelisti 2019] Evangelisti, E.; Yunusov, T.; Shenhav, L.; Schornack, S. N-acetyltransferase AAC(3)-I confers gentamicin resistance to Phytophthora palmivora and Phytophthora infestans (2019), BMC Microbiol., 19, 265 .